Target: TBX1
Organism: Homo sapiens
Identifier: O43435
Protein name: T-box transcription factor TBX1

Regulation collected from pathway and interaction resources:
1. ASH2L (Set1/Ash2 histone methyltransferase complex subunit ASH2) activates TBX1 [SIGNOR; PMID 20463296]
2. PITX2 (Pituitary homeobox 2) represses transcription of TBX1 [GEREDB, SIGNOR; PMID 17384148, 20129917]
3. AR (Androgen receptor) regulates transcription of TBX1 [HTRIdb; PMID 20610535]
4. ZNF263 (Zinc finger protein 263) regulates transcription of TBX1 [ENCODE-proximal, PAZAR, ReMap, DoRothEA confidence B; PMID 19887448]

Intercellular roles and location: intracellular